An enzyme

## Reaction
* phytyl diphosphate + 3 NADP+ = geranylgeranyl diphosphate + 3 NADPH + 3 H+

## Reactions in KEGG
* Geranylgeranyl diphosphate + 3 H+ + 3 NADPH <=> Phytyl diphosphate + 3 NADP+ (R02063)

## Substrates
* phytyl diphosphate; NADP+

## Products
* geranylgeranyl diphosphate; NADPH; H+

## Pathways
* Terpenoid backbone biosynthesis (map00900)
* Metabolic pathways (map01100)
* Biosynthesis of secondary metabolites (map01110)

The enzyme described above: geranylgeranyl diphosphate reductase
EC 1.3.1.83
Class: Oxidoreductases > Acting on the CH-CH group of donors > With NAD+ or NADP+ as acceptor
Systematic name: geranylgeranyl-diphosphate:NADP+ oxidoreductase
Also called: geranylgeranyl reductase; CHL P

## Comment
* This enzyme also acts on geranylgeranyl-chlorophyll a. The reaction occurs in three steps. Which order the three double bonds are reduced is not known.

## Orthologs
* geranylgeranyl diphosphate/geranylgeranyl-bacteriochlorophyllide a reductase (chlP, bchP, K10960): Arabidopsis AT1G74470

## History
* EC 1.3.1.83 created 2009

## References
* Soll J et al. Hydrogenation of Geranylgeraniol : Two Pathways Exist in Spinach Chloroplasts. Plant Physiol 71:849-854 (1983) PMID:16662918
* Tanaka R et al. Reduced activity of geranylgeranyl reductase leads to loss of chlorophyll and tocopherol and to partially geranylgeranylated chlorophyll in transgenic tobacco plants expressing antisense RNA for geranylgeranyl reductase Plant Physiol 120:695-704 (1999) PMID:10398704
* Keller Y et al. Metabolic compartmentation of plastid prenyllipid biosynthesis--evidence for the involvement of a multifunctional geranylgeranyl reductase. Eur J Biochem 251:413-7 (1998) PMID:9492312
